S-adenosyl-L-methionine:isoorientin 3'-O-methyltransferase
KEGG reaction R03731

[Equation]
S-Adenosyl-L-methionine + Isoorientin <=> S-Adenosyl-L-homocysteine + Isoscoparine

[Compounds]
- S-Adenosyl-L-methionine (C00019, C15H22N6O5S)
- S-Adenosyl-L-homocysteine (C00021, C14H20N6O5S)
- Isoorientin (C01821, C21H20O11)
- Isoscoparine (C05990, C22H22O11)

[Substrate-product pairs]
- S-Adenosyl-L-methionine / S-Adenosyl-L-homocysteine (RC00003)
- Isoorientin / Isoscoparine (RC00392)

[Enzymes]
- isoorientin 3'-O-methyltransferase (EC 2.1.1.78)

[Cross-references]
- RHEA: 24099
